rcbtb1 (ZFIN:ZDB-GENE-030131-7951)
GO-CAM causal activity model. Organism: Danio rerio.

Annotated activities:
- rcbtb1 acts causally upstream of or within blood vessel development [PMID 26908610]
- rcbtb1 acts causally upstream of or within retina vasculature development in camera-type eye [PMID 26908610]